N-methyl-beta-alanine (cpd24614) in ModelSEED biochemistry

formula C4H9NO2, charge 0, mass 103.0; SMILES C[NH2+]CCC(=O)[O-]; InChIKey VDIPNVCWMXZNFY-UHFFFAOYSA-N

MetaCyc CPD-6141

Formed in:
- S-Adenosyl-L-methionine + beta-Alanine <=> S-Adenosyl-homocysteine + H+ + N-methyl-beta-alanine (rxn24162, EC 2.1.1.49)
- N-methyl-beta-alanine [inside] <=> N-methyl-beta-alanine [outside] (rxn33601)
Consumed in:
- S-Adenosyl-L-methionine + N-methyl-beta-alanine <=> S-Adenosyl-homocysteine + H+ + N,N-dimethyl-beta-alanine (rxn24163, EC 2.1.1.-)
- H2O + NADP + N-methyl-beta-alanine <=> NADPH + Pyruvate + H+ + Methanamine (rxn33408, EC 1.4.1.17)